4,5,6,7-tetrabromobenzotriazole
Mesocricetus auratus, Comparative Toxicogenomics Database, MeSH C405354

Effects on cell and tissue processes:
- 4,5,6,7-tetrabromobenzotriazole affects ATP biosynthetic process, in Pancreas, Insulin-Secreting Cells, Cell Line (PMID 29042286)
- [4,5,6,7-tetrabromobenzotriazole affects ATP biosynthetic process] which affects the abundance of inositol pentaphosphate analog, in Pancreas, Insulin-Secreting Cells, Cell Line (PMID 29042286)
